# The Hetero-Oligomeric Peptidic Synthetic 3-in-1 Transporter (HOP-3in1T) Family (TC 1.D.153)

Transporter Classification Database family. Class 1: Channels/Pores; subclass 1.D: Non-Ribosomally Synthesized Channels.

The Hetero-Oligomeric Peptidic Synthetic 3-in-1 Transporter (HOP-3in1T) Family A crystal packing-inspired social self-sorting strategy broadly applicable to diverse types of H-bonded peptidic frameworks has been designed (Zeng et al. 2021). Specifically, a crystal structure of H-bonded alkyl chain-appended monopeptides revealed an inter-chain separation distance of 4.8 Å dictated by the H-bonded amide groups, which is larger than the 4.2 Å separation distance desired by tightly packed straight alkyl chains. This incompatibility resulted in loosely packed alkyl chains, prompting an investigation of the feasibility of applying bulky tert-butyl groups, modified with an anion-binding group, to alternately interpenetrate the straight alkyl chains, modified with a crown ether group. Structurally, this social self-sorting approach generated highly stable hetero-oligomeric ensembles, having alternated anion- and cation-binding units vertically aligned to the same side. Functionally, these hetero-oligomeric ensembles promote transmembrane transport of cations, anions and more interestingly, zwitterionic species such as amino acids (Zeng et al. 2021).